ZFP36L2: pathway-derived functional interactions
Reactome functional interaction network. Organism: Homo sapiens.

ZFP36L2 is acted on by [expression control] E2F1, MYC, RAD21.
ZFP36L2 is functionally linked, without direction, to [same complex, shared input] CNOT1, CNOT10, CNOT11, CNOT2, CNOT3, CNOT4, CNOT6L, CNOT7, CNOT8, CNOT9, TNKS1BP1.